host glycan degradation locus of uncultured bacterium (PUL0112)
============================================================

Experimentally studied polysaccharide utilization locus (dbCAN-PUL).
Substrate: host glycan
Direction: degradation
Organism: uncultured bacterium
Genome: LR131276.1, 4-35955
Loci: VDS02437.1-VDS02461.1
Evidence: fosmid library screen, lectin binding assay
PMID: 31275257
CAZyme families: GH2,GH20|CBM32
Paper: Investigating Host Microbiota Relationships Through Functional Metagenomics. 31275257, Front Microbiol. 2019 Jun 7;10:1286. doi: 10.3389/fmicb.2019.01286. eCollection 2019.

The human Intestinal mucus is formed by glycoproteins, the O- and N-linked glycans which constitute a crucial source of carbon for commensal gut bacteria, especially when deprived of dietary glycans of plant origin. In recent years, a dozen carbohydrate-active enzymes from cultivated mucin degraders have been characterized. But yet, considering the fact that uncultured species predominate in the human gut microbiota, these biochemical data are far from exhaustive. In this study, we used functional metagenomics to identify new metabolic pathways in uncultured bacteria involved in harvesting mucin glycans. First, we performed a high-throughput screening of a fosmid metagenomic library constructed from the ileum mucosa microbiota using chromogenic substrates. The screening resulted in the isolation of 124 clones producing activities crucial in the degradation of human O- and N-glycans, namely sialidases, beta-D-N-acetyl-glucosaminidase, beta-D-N-acetyl-galactosaminidase, and/or beta-D-mannosidase. Thirteen of these clones were selected based on their diversified functional profiles and were further analyzed on a secondary screening. This step consisted of lectin binding assays to demonstrate the ability of the clones to degrade human intestinal mucus. In total, the structural modification of several mucin motifs, sialylated mucin ones in particular, was evidenced for nine clones. Sequencing their metagenomic loci highlighted complex catabolic pathways involving the complementary functions of glycan sensing, transport, hydrolysis, deacetylation, and deamination, which were sometimes associated with amino acid metabolism machinery. These loci are assigned to several Bacteroides and Feacalibacterium species highly prevalent and abundant in the gut microbiome and explain the metabolic flexibility of gut bacteria feeding both on dietary and human glycans.

Genes in order:

VDS02437.1, 4-813 (+): transporter, TC 9.B.156.3.1
VDS02438.1, 822-1244 (+): Metal-dependent hydrolase YbeY, involved in rRNA and/or ribosome maturation and assembly
VDS02439.1, 1282-3153 (+): transporter, TC 1.C.39.4.5
VDS02440.1, 3211-3735 (+): signal transduction protein, Pribosyltran
VDS02441.1, 3841-5673 (+): Excinuclease ABC subunit C
VDS02442.1, 5742-6158 (+): D-tyrosyl-tRNA(Tyr) deacylase (EC 3.6.1.n1)
VDS02443.1, 6161-6481 (+): FIG00649439: hypothetical protein
VDS02444.1, 6487-7428 (+): Deoxyribose-phosphate aldolase
VDS02445.1, 7492-8472 (-): Octaprenyl diphosphate synthase / Dimethylallyltransferase / (2E,6E)-farnesyl diphosphate synthase / Geranylgeranyl pyrophosphate synthetase
VDS02446.1, 8561-9961 (+): DNA polymerase I
VDS02447.1, 9912-11330 (+): DNA polymerase I
VDS02448.1, 11565-11870 (+): FIG00405367: hypothetical protein
VDS02449.1, 12074-13132 (+): GTP-binding and nucleic acid-binding protein YchF
VDS02450.1, 13245-14156 (+): 2-dehydropantoate 2-reductase
VDS02451.1, 14153-14803 (+): Chloramphenicol acetyltransferase
VDS02452.1, 15024-15992 (+): transcription factor, Trans_reg_C
VDS02453.1, 15989-17479 (-): putative outer membrane protein, probably involved in nutrient binding
VDS02454.1, 17494-20571 (-): transporter, TC 1.B.14.6.1
VDS02455.1, 20750-21382 (-): Nucleoside 5-triphosphatase RdgB (dHAPTP, dITP, XTP-specific)
VDS02456.1, 21481-23790 (-): CAZyme, GH20 + CBM32
VDS02457.1, 23851-26406 (-): CAZyme, GH2
VDS02458.1, 26542-27438 (-): transporter, TC 2.A.115.1.2
VDS02459.1, 27508-30342 (-): Leucyl-tRNA synthetase
VDS02460.1, 30564-32921 (+): CAZyme, GH2
VDS02461.1, 32995-35955 (-): CAZyme, GH2